MNXR163344: Steroyl Coenzyme A, Hydrogen-Donor:Oxygen Oxidoreductase Polyunsaturated Fatty Acid Biosynthesis

Reaction: 2 Ferricytochrome B5 + (9Z)-octadecenoyl-CoA + 2 H2O = 2 Ferrocytochrome B5 + octadecanoyl-CoA + O2
Not balanced or not checked.
Compounds:
- Ferricytochrome B5 (MNXM1092071; biggM:HC00617)
- (9Z)-octadecenoyl-CoA (MNXM1364155; chebi:57387), C39H64N7O17P3S, charge -4, SMILES CCCCCCCC/C=C\CCCCCCCC(=O)SCCNC(=O)CCNC(=O)[C@H](O)C(C)(C)COP(=O)([O-])OP(=O)([O-])OC[C@H]1O[C@@H](N2C=NC3=C2N=CN=C3N)[C@H](O)[C@@H]1OP(=O)([O-])[O-]
- H2O (WATER; mnx:WATER), H2O, charge 0, SMILES [H]O[H]
- Ferrocytochrome B5 (MNXM1092072; biggM:HC00619)
- octadecanoyl-CoA (MNXM1104352; chebi:57394), C39H66N7O17P3S, charge -4, SMILES CCCCCCCCCCCCCCCCCC(=O)SCCNC(=O)CCNC(=O)[C@H](O)C(C)(C)COP(=O)([O-])OP(=O)([O-])OC[C@H]1O[C@@H](N2C=NC3=C2N=CN=C3N)[C@H](O)[C@@H]1OP(=O)([O-])[O-]
- O2 (MNXM735438; chebi:15379), O2, charge 0, SMILES O=O

The same reaction in each source database:
- BiGG r0511 (Steroyl Coenzyme A, Hydrogen-Donor:Oxygen Oxidoreductase Polyunsaturated Fatty Acid Biosynthesis): 2 H2O H2O + Octadecenoyl-CoA (n-C18:1CoA) + 2 Ferricytochrome B5 = 2 H+ + O2 O2 + Stearoyl-CoA (n-C18:0CoA) + 2 Ferrocytochrome B5
